microRNA: hsa-miR-6846-3p
Species: Homo sapiens
Database: miRTarBase
Content: experimentally tested microRNA to target interactions; genes are those of the organism named

Weak evidence from HITS-CLIP, PMID 19536157 (4):
- CBL (Cbl proto-oncogene)
- MAPK1 (mitogen-activated protein kinase 1)
- SEC14L6 (SEC14 like lipid binding 6)
- SH2D5 (SH2 domain containing 5)

Weak evidence from HITS-CLIP, PMID 23313552 (6):
GTF3C4, ITGA5, KRT80, NAIF1, SERPINH1, SETD1A

Weak evidence from HITS-CLIP, PMID 23824327 (4):
DNAJB5, MYOCD, PDE3A, ZNF562

Weak evidence from HITS-CLIP, PMID 27418678 (1):
- TTYH1 (tweety family member 1)

Weak evidence from HITS-CLIP, PMID 28735896 (1):
XPC

Weak evidence from PAR-CLIP, PMID 20371350 (5):
- ZRANB1 (zinc finger RANBP2-type containing 1)
- NFIX (nuclear factor I X)
- FAM120B (family with sequence similarity 120 member B)
- SCAMP4 (secretory carrier membrane protein 4)
- H3-3A (H3.3 histone A)

Weak evidence from PAR-CLIP, PMID 22012620 (6):
- GPR26 (G protein-coupled receptor 26)
- IL17REL (interleukin 17 receptor E like)
- MFAP3L (microfibril associated protein 3 like)
- PLEKHM2 (pleckstrin homology and RUN domain containing M2)
- SCN1B (sodium voltage-gated channel beta subunit 1)
- SLC66A2 (solute carrier family 66 member 2)

Weak evidence from PAR-CLIP, PMID 22100165 (3):
EXT1 ZNF554 HLA-DOA

Weak evidence from PAR-CLIP, PMID 22291592 (1):
UQCR10

Weak evidence from PAR-CLIP, PMID 23446348 (1):
ZNF268

Weak evidence from PAR-CLIP, PMID 23592263 (5):
HIC2 SACK1G IPPK POLR2D TNFSF9

Weak evidence from PAR-CLIP, PMID 24398324 (2):
SH2B1, VAV3

Weak evidence from PAR-CLIP, PMID 26701625 (6):
- LRRC45 (leucine rich repeat containing 45)
- ZMIZ1 (zinc finger MIZ-type containing 1)
- PHB2 (prohibitin 2)
- FBXL18 (F-box and leucine rich repeat protein 18)
- KDM6B (lysine demethylase 6B)
- SLC7A5 (solute carrier family 7 member 5)

Weak evidence from PAR-CLIP, PMID 27292025 (2):
- NACC1 (nucleus accumbens associated 1)
- DNMT3A (DNA methyltransferase 3 alpha)
